Phosphatidate (S. typhimurium) (cpd29721) in ModelSEED biochemistry

BiGG pa2_ST

Formed in:
- H2O + 0.02 CDP diacylglycerol (S. typhimurium) <=> CMP + 2 H+ + 0.02 Phosphatidate (S. typhimurium) (rxn30462)
- ATP + 0.02 1,2 diacylglycerol (S. typhimurium) <=> ADP + H+ + 0.02 Phosphatidate (S. typhimurium) (rxn30475)
- Glycerol-3-phosphate + 0.08 Hexadecenoyl-ACP + 0.04 Octadecanoyl-ACP + 0.06 Octadecynoyl-ACP + 1.38 Palmitoyl-ACP + 0.26 Myristoyl-ACPs + 0.06 cis-octadec-11-enoyl-[acyl-carrier protein] + 0.12 Octadecatetraenoyl-ACP (n-C18:4ACP) <=> 2 ACP + 0.02 Phosphatidate (S. typhimurium) (rxn30511)
Consumed in:
- CTP + H+ + 0.02 Phosphatidate (S. typhimurium) <=> PPi + 0.02 CDP diacylglycerol (S. typhimurium) (rxn30476)
- H2O + 0.02 Phosphatidate (S. typhimurium) <=> Phosphate + 0.02 1,2 diacylglycerol (S. typhimurium) (rxn30510)